ATG7: innate immunity interactions
Curated in InnateDB. Organism: Homo sapiens.

- ATG7 interacts with ATG12 (physical association). two hybrid, PMID 11096062; affinity chromatography technology, PMID 20562859
- ATG7 interacts with Atg10 (physical association). anti tag coimmunoprecipitation, epithelial cell, embryonic kidney cell line, PMID 12890687
- ATG7 interacts with EP300 (physical association). coimmunoprecipitation, epithelial cell, cervical cancer cell line, PMID 19124466; anti tag coimmunoprecipitation, epithelial cell, cervical cancer cell line, PMID 19124466; affinity chromatography technology, PMID 19124466
- ATG7 interacts with GABARAP (physical association). anti tag coimmunoprecipitation, fibroblast, kidney, PMID 11096062; affinity chromatography technology, PMID 20562859; affinity chromatography technology, PMID 11096062
- ATG7 interacts with GABARAPL2 (physical association). anti tag coimmunoprecipitation, fibroblast, kidney, PMID 11096062; affinity chromatography technology, PMID 20562859; affinity chromatography technology, PMID 11096062
- ATG7 physically associates with ATG7 (physical association). cross-linking study, epithelial cell, embryonic kidney cell line, PMID 11096062
- ATG7 physically interacts with SIRT1 (physical interaction; SIRT1 as enzyme, ATG7 as enzyme target). anti bait coimmunoprecipitation, PMID 18296641; deacetylase assay, PMID 18296641
- Complex of 12 interactors (physical association). anti tag coimmunoprecipitation, epithelial cell, embryonic kidney cell line, PMID 21903422